HFA1 (SGD:S000004820)
GO-CAM causal activity model. Organism: Saccharomyces cerevisiae S288C.

Annotated activities:
- HFA1 has acetyl-CoA carboxylase activity [PMID 7906156]
- HFA1 acts in long-chain fatty acid biosynthetic process [PMID 14761959]
Other statements:
- HFA1 (located in cytoplasm) [PMID 22842922]
- HFA1 (located in mitochondrion) [PMID 22842922]